Relations of Homo sapiens CYP7A1 in HumanCyc, through Pathway Commons
These relations were computed from reaction records, so a cited paper may support only one of the underlying steps.

CYP7A1 catalyses a step that follows the step catalysed by DHCR24 [PMID 1175606, 2384150, 6833883, 7925343, 11013305, 11519011 and 11 more]; DHCR7 [PMID 1175606, 2384150, 7925343, 9465114, 9634533, 9653161 and 11 more].
CYP7A1 catalyses a step that precedes the step catalysed by HSD3B7 [PMID 2384150, 9802883, 10588945, 11067870, 12093894, 12543708 and 2 more].
CYP7A1 controls consumption of cholesterol [PMID 1175606, 2384150, 7925343, 11013305, 12093894, 12543708 and 3 more].
CYP7A1 controls production of 7alpha-hydroxycholesterol [PMID 2384150, 12093894, 12543708, 21147774].
CYP7A1 is in a complex with POR.